Candidate Homo sapiens genes, from OCR of the figure and alias matching: TLR2, RAC1, TNF, TOLLIP, FADD, TIRAP, LBP, CD14, TAB2, CD40, CD36, TRAF6, CPO, IRF3

Caption: Red: Up-regulated expression genes; Black: Stable expression genes.
Paper: Comprehensive RNA-Seq profiling of the lung transcriptome of Bashbay sheep in response to experimental Mycoplasma ovipneumoniae infection. Zhihui Du, et al. PLoS One. 2020;15(7):e0214497. PMC7343132, Fig 3
Pathway figure: Comprehensive RNA-Seq profiling of the lung transcriptome of Bashbay sheep in response to experimental Mycoplasma ovipneumoniae infection
